MNXR134004: reaction in the MetaNetX namespace

Reaction: succinyl-CoA + D-lysine = N-Succinyl-D-lysine + CoA
Not balanced or not checked.
Compounds:
- succinyl-CoA (MNXM1104774; chebi:57292), C25H35N7O19P3S, charge -5, SMILES CC(C)(COP(=O)([O-])OP(=O)([O-])OC[C@H]1O[C@@H](N2C=NC3=C2N=CN=C3N)[C@H](O)[C@@H]1OP(=O)([O-])[O-])[C@@H](O)C(=O)NCCC(=O)NCCSC(=O)CCC(=O)[O-]
- D-lysine (MNXM1364269; chebi:32557), C6H15N2O2, charge 1, SMILES [NH3+]CCCC[C@@H]([NH3+])C(=O)[O-]
- N-Succinyl-D-lysine (MNXM164969; sabiorkM:24606)
- CoA (MNXM727276; chebi:57287), C21H32N7O16P3S, charge -4, SMILES CC(C)(COP(=O)([O-])OP(=O)([O-])OC[C@H]1O[C@@H](N2C=NC3=C2N=CN=C3N)[C@H](O)[C@@H]1OP(=O)([O-])[O-])[C@@H](O)C(=O)NCCC(=O)NCCS
EC numbers: 2.3.1

The same reaction in each source database:
- SABIO-RK 9793: Succinyl-CoA + D-Lysine = Coenzyme A + N-Succinyl-D-lysine
